References for The Hfq RNA Chaparone Protein (Hfq) Family (TC 9.B.468)
============================================================

Bloch, S., G. Węgrzyn, and V. Arluison. (2025). The Role of the Hfq Protein in Bacterial Resistance to Antibiotics: A Narrative Review. Microorganisms 13:.
Kim, Y. and T.K. Wood. (2010). Toxins Hha and CspD and small RNA regulator Hfq are involved in persister cell formation through MqsR in Escherichia coli. Biochem. Biophys. Res. Commun. 391: 209-213.
Turbant, F., N. Lewandowska, S. Bloch, F. Wien, H. Chauvet, G. Węgrzyn, and V. Arluison. (2025). Hfq influences ciprofloxacin accumulation in Escherichia coli independently of ompC and ompF post-transcriptional regulation. J Appl Genet 66: 449-457.